toluene degradation IV (aerobic) (via catechol) in Acinetobacter baylyi ADP1
Subsystem of OptFlux repository model iAbaylyiV4, a genome-scale metabolic model of Acinetobacter baylyi ADP1. It holds 1 reaction and 2 genes.
The model file names no subsystems; reactions are grouped by the subsystem or pathway that their identifiers have in BiGG, VMH, KEGG or MetaCyc, so a group may be only a fragment of its pathway.

1. benzyl alcohol dehydrogenase (BENZYL-ALC-DEHYDROGENASE-RXN)
   benzyl alcohol + nad ⇌ nadh + benzaldehyde  (cytosol)
   Genes: areB [ACIAD1429] or ACIAD_RS07235 [ACIAD1578]

Genes: areB, ACIAD_RS07235